Curated chemical-gene interactions, Comparative Toxicogenomics Database (part 14 of 15)
Organism: Homo sapiens

- [the compound results in increased detection of oxidative stress] which affects the localization of SND1 protein, in HeLa Cells (PMID 22240577)
- 2-(4-chlorophenoxy)-N-(4-(2-(4-chlorophenoxy)acetamido)cyclohexyl)acetamide inhibits the reaction [the compound results in increased DNA catabolic process, endonucleolytic], in U937 Cells, Cell Nucleus (PMID 35964836)
- [the compound co-treated with Caffeine] results in increased DNA catabolic process, endonucleolytic, in U937 Cells, Cell Nucleus (PMID 35964836)
- the compound results in increased DNA catabolic process, endonucleolytic, in U937 Cells, Cell Nucleus (PMID 35964836)
- Ryanodine inhibits the reaction [[the compound co-treated with Caffeine] results in increased DNA catabolic process, endonucleolytic], in U937 Cells, Cell Nucleus (PMID 35964836)
- Ryanodine inhibits the reaction [the compound results in increased DNA catabolic process, endonucleolytic], in U937 Cells, Cell Nucleus (PMID 35964836)
- the compound results in increased DNA modification, in HaCaT Cells (PMID 29572906)
- [the compound results in increased DNA modification] which results in increased abundance of 8-Hydroxy-2'-Deoxyguanosine, in HaCaT Cells (PMID 29572906)
- epigallocatechin gallate promotes the reaction [the compound results in increased DNA modification], in HaCaT Cells (PMID 29572906)
- epigallocatechin gallate promotes the reaction [[the compound results in increased DNA modification] which results in increased abundance of 8-Hydroxy-2'-Deoxyguanosine], in HaCaT Cells (PMID 29572906)
- the compound results in increased epithelial to mesenchymal transition, in Bronchi, Epithelial Cells, Cell Line (PMID 35124418)
- NFE2L2 affects the reaction [the compound results in increased epithelial to mesenchymal transition], in Bronchi, Epithelial Cells, Cell Line (PMID 35124418)
- NFE2L2 protein alternative form affects the reaction [the compound results in increased epithelial to mesenchymal transition], in Bronchi, Epithelial Cells, Cell Line (PMID 35124418)
- [sodium the compound results in increased abundance of the compound] which results in increased exosomal secretion, in Hepatocytes, Cell Line (PMID 31513886)
- the compound affects glucose metabolic process, in Hep G2 Cells (PMID 31935557)
- [the compound affects glucose metabolic process] which results in decreased abundance of Glucose, in Hep G2 Cells (PMID 31935557)
- the compound results in decreased glutathione biosynthetic process, in Keratinocytes, Cell Line (PMID 24024143)
- Acetylcysteine inhibits the reaction [[the compound affects glutathione metabolic process] which results in decreased abundance of Glutathione], in Bronchi, Epithelial Cells, Cell Line (PMID 32030632)
- the compound affects glutathione metabolic process, in Bronchi, Epithelial Cells, Cell Line (PMID 28688901, 32030632)
- the compound affects glutathione metabolic process, in Urothelium, Cell Line, Transformed (PMID 36343453)
- [the compound affects glutathione metabolic process] which results in decreased abundance of Glutathione, in Bronchi, Epithelial Cells, Cell Line (PMID 32030632)
- [the compound affects glutathione metabolic process] which results in increased abundance of Glutathione, in Bronchi, Epithelial Cells, Cell Line (PMID 28688901)
- [the compound affects glutathione metabolic process] which results in increased abundance of Glutathione, in Urothelium, Cell Line, Transformed (PMID 36343453)
- Auranofin promotes the reaction [[the compound affects glutathione metabolic process] which results in increased abundance of Glutathione], in Urothelium, Cell Line, Transformed (PMID 36343453)
- Buthionine Sulfoximine inhibits the reaction [[the compound affects glutathione metabolic process] which results in increased abundance of Glutathione], in Urothelium, Cell Line, Transformed (PMID 36343453)
- Buthionine Sulfoximine inhibits the reaction [[[sodium the compound results in increased abundance of the compound] which affects glutathione metabolic process] which results in increased abundance of Glutathione], in Neural Stem Cells (PMID 31272005)
- NFE2L2 protein inhibits the reaction [[the compound affects glutathione metabolic process] which results in decreased abundance of Glutathione], in Bronchi, Epithelial Cells, Cell Line (PMID 32030632)
- [sodium the compound results in increased abundance of the compound] which affects glutathione metabolic process, in Neural Stem Cells (PMID 31272005)
- [[sodium the compound results in increased abundance of the compound] which affects glutathione metabolic process] which results in increased abundance of Glutathione, in Neural Stem Cells (PMID 31272005)
- [the compound co-treated with arsenic acid co-treated with Cacodylic Acid co-treated with arsenobetaine] results in decreased glutathione peroxidase activity, in Caco-2 Cells (PMID 39798443)
- [[the compound co-treated with epigallocatechin gallate] results in increased negative regulation of transferase activity] which results in decreased glutathione transferase activity, in HaCaT Cells (PMID 29572906)
- the compound affects glycogen metabolic process, in Hep G2 Cells (PMID 31935557)
- [the compound affects glycogen metabolic process] which results in decreased abundance of Glycogen, in Hep G2 Cells (PMID 31935557)
- the compound results in increased glycolytic process, in Mammary Glands, Human, Epithelial Cells, Cell Line, Transformed (PMID 38485781)
- [the compound results in increased glycolytic process] which results in increased transport of Lactic Acid, in Mammary Glands, Human, Epithelial Cells, Cell Line, Transformed, Extracellular Fluid (PMID 38485781)
- SQSTM1 protein affects the reaction [the compound results in increased glycolytic process], in Mammary Glands, Human, Epithelial Cells, Cell Line, Transformed (PMID 38485781)
- SQSTM1 protein affects the reaction [[the compound results in increased glycolytic process] which results in increased transport of Lactic Acid], in Mammary Glands, Human, Epithelial Cells, Cell Line, Transformed, Extracellular Fluid (PMID 38485781)
- MALAT1 mRNA affects the reaction [[[sodium the compound results in increased abundance of the compound] which results in increased paracrine signaling] which results in increased hepatic stellate cell activation], in Hepatocytes, Cell Line (PMID 31513886)
- [[sodium the compound results in increased abundance of the compound] which results in increased paracrine signaling] which results in increased hepatic stellate cell activation, in Hepatocytes, Cell Line (PMID 31513886)
- the compound affects histone H4-K16 acetylation, in Keratinocytes, Cells, Cultured (PMID 25281835)
- [the compound affects histone H4-K16 acetylation] which affects the folding of MIR34A promoter, in Keratinocytes, Cells, Cultured (PMID 25281835)
- the compound results in decreased histone H4-K16 acetylation, in Urinary Bladder, Epithelial Cells, Cell Line (PMID 28837777)
- [the compound co-treated with arsenic acid co-treated with Cacodylic Acid co-treated with arsenobetaine] results in increased lactate dehydrogenase activity, in Caco-2 Cells, Extracellular Fluid (PMID 39798443)
- Rosiglitazone inhibits the reaction [[[sodium the compound results in increased abundance of the compound] inhibits the reaction [IL4 protein results in increased macrophage activation]] which results in increased lipid droplet formation], in THP-1 Cells (PMID 35777529)
- [[sodium the compound results in increased abundance of the compound] inhibits the reaction [IL4 protein results in increased macrophage activation]] which results in increased lipid droplet formation, in THP-1 Cells (PMID 35777529)
- [the compound co-treated with arsenic acid co-treated with Cacodylic Acid co-treated with arsenobetaine] results in increased lipid oxidation, in Caco-2 Cells (PMID 39798443)
- [[the compound co-treated with arsenic acid co-treated with Cacodylic Acid co-treated with arsenobetaine] results in increased lipid oxidation] which results in increased abundance of Malondialdehyde, in Caco-2 Cells (PMID 39798443)
- the compound results in increased lipid oxidation, in HaCaT Cells (PMID 29572906)
- [the compound results in increased lipid oxidation] which results in increased abundance of Malondialdehyde, in HaCaT Cells (PMID 29572906)
- epigallocatechin gallate promotes the reaction [the compound results in increased lipid oxidation], in HaCaT Cells (PMID 29572906)
- epigallocatechin gallate promotes the reaction [[the compound results in increased lipid oxidation] which results in increased abundance of Malondialdehyde], in HaCaT Cells (PMID 29572906)
- the compound results in increased macrophage activation, in THP-1 Cells (PMID 33080309)
- Rosiglitazone inhibits the reaction [[sodium the compound results in increased abundance of the compound] inhibits the reaction [IL4 protein results in increased macrophage activation]], in THP-1 Cells (PMID 35777529)
- Rosiglitazone inhibits the reaction [[[sodium the compound results in increased abundance of the compound] inhibits the reaction [IL4 protein results in increased macrophage activation]] which results in decreased expression of PPARG mRNA], in THP-1 Cells (PMID 35777529)
- Rosiglitazone inhibits the reaction [[[sodium the compound results in increased abundance of the compound] inhibits the reaction [IL4 protein results in increased macrophage activation]] which results in decreased expression of PPARG protein], in THP-1 Cells (PMID 35777529)
- Rosiglitazone inhibits the reaction [[[sodium the compound results in increased abundance of the compound] inhibits the reaction [IL4 protein results in increased macrophage activation]] which results in increased expression of ARG1 mRNA], in THP-1 Cells (PMID 35777529)
- Rosiglitazone inhibits the reaction [[[sodium the compound results in increased abundance of the compound] inhibits the reaction [IL4 protein results in increased macrophage activation]] which results in increased expression of ARG1 protein], in THP-1 Cells (PMID 35777529)
- Rosiglitazone inhibits the reaction [[[sodium the compound results in increased abundance of the compound] inhibits the reaction [IL4 protein results in increased macrophage activation]] which results in increased expression of NOS2 mRNA], in THP-1 Cells (PMID 35777529)
- Rosiglitazone inhibits the reaction [[[sodium the compound results in increased abundance of the compound] inhibits the reaction [IL4 protein results in increased macrophage activation]] which results in increased expression of NOS2 protein], in THP-1 Cells (PMID 35777529)
- Rosiglitazone inhibits the reaction [[[sodium the compound results in increased abundance of the compound] inhibits the reaction [IL4 protein results in increased macrophage activation]] which results in increased secretion of IL10 protein], in THP-1 Cells (PMID 35777529)
- Rosiglitazone inhibits the reaction [[[sodium the compound results in increased abundance of the compound] inhibits the reaction [IL4 protein results in increased macrophage activation]] which results in increased secretion of VEGFA protein], in THP-1 Cells (PMID 35777529)
- [sodium the compound results in increased abundance of the compound] inhibits the reaction [IL4 protein results in increased macrophage activation], in THP-1 Cells (PMID 35777529)
- [[sodium the compound results in increased abundance of the compound] inhibits the reaction [IL4 protein results in increased macrophage activation]] which results in decreased expression of PPARG mRNA, in THP-1 Cells (PMID 35777529)
- [[sodium the compound results in increased abundance of the compound] inhibits the reaction [IL4 protein results in increased macrophage activation]] which results in decreased expression of PPARG protein, in THP-1 Cells (PMID 35777529)
- [[sodium the compound results in increased abundance of the compound] inhibits the reaction [IL4 protein results in increased macrophage activation]] which results in increased expression of ARG1 mRNA, in THP-1 Cells (PMID 35777529)
- [[sodium the compound results in increased abundance of the compound] inhibits the reaction [IL4 protein results in increased macrophage activation]] which results in increased expression of ARG1 protein, in THP-1 Cells (PMID 35777529)
- [[sodium the compound results in increased abundance of the compound] inhibits the reaction [IL4 protein results in increased macrophage activation]] which results in increased expression of NOS2 mRNA, in THP-1 Cells (PMID 35777529)
- [[sodium the compound results in increased abundance of the compound] inhibits the reaction [IL4 protein results in increased macrophage activation]] which results in increased expression of NOS2 protein, in THP-1 Cells (PMID 35777529)
- [[sodium the compound results in increased abundance of the compound] inhibits the reaction [IL4 protein results in increased macrophage activation]] which results in increased secretion of IL10 protein, in THP-1 Cells (PMID 35777529)
- [[sodium the compound results in increased abundance of the compound] inhibits the reaction [IL4 protein results in increased macrophage activation]] which results in increased secretion of VEGFA protein, in THP-1 Cells (PMID 35777529)
- the compound results in increased miRNA transport, in THP-1 Cells, Extracellular Vesicles (PMID 33080309)
- 2-aminoethoxydiphenyl borate affects the reaction [[sodium the compound results in increased abundance of the compound] which affects mitochondrial calcium ion homeostasis], in U937 Cells, Mitochondria (PMID 34453993)
- Ru 360 affects the reaction [[sodium the compound results in increased abundance of the compound] which affects mitochondrial calcium ion homeostasis], in U937 Cells, Mitochondria (PMID 34453993)
- Ryanodine affects the reaction [[sodium the compound results in increased abundance of the compound] which affects mitochondrial calcium ion homeostasis], in U937 Cells, Mitochondria (PMID 34453993)
- [sodium the compound results in increased abundance of the compound] which affects mitochondrial calcium ion homeostasis, in U937 Cells, Mitochondria (PMID 34453993)
- the compound results in decreased mitochondrial transport, in HEK293 Cells (PMID 24315374)
- [sodium the compound results in increased abundance of the compound] promotes the reaction [AGO2 protein results in increased mRNA 3'-UTR binding], in HEK293 Cells (PMID 23824327)
- [sodium the compound results in increased abundance of the compound] affects the reaction [AGO2 protein results in increased mRNA 5'-UTR binding], in HEK293 Cells (PMID 23824327)
- [the compound affects polysome binding] which affects mRNA binding, in PC-3 Cells (PMID 32406909)
- [[the compound affects polysome binding] which affects mRNA binding] which binds to AASS mRNA, in PC-3 Cells (PMID 32406909)
- [[the compound affects polysome binding] which affects mRNA binding] which binds to ACO1 mRNA, in PC-3 Cells (PMID 32406909)
- [[the compound affects polysome binding] which affects mRNA binding] which binds to AK1 mRNA, in PC-3 Cells (PMID 32406909)
- [[the compound affects polysome binding] which affects mRNA binding] which binds to ARPC2 mRNA, in PC-3 Cells (PMID 32406909)
- [[the compound affects polysome binding] which affects mRNA binding] which binds to BAX mRNA, in PC-3 Cells (PMID 32406909)
- [[[the compound affects polysome binding] which affects mRNA binding] which binds to BAX mRNA] which results in decreased expression of BAX protein, in PC-3 Cells (PMID 32406909)
- [[the compound affects polysome binding] which affects mRNA binding] which binds to CLU mRNA, in PC-3 Cells (PMID 32406909)
- [[[the compound affects polysome binding] which affects mRNA binding] which binds to CLU mRNA] which results in increased expression of CLU protein, in PC-3 Cells (PMID 32406909)
- [[the compound affects polysome binding] which affects mRNA binding] which binds to COL6A1 mRNA, in PC-3 Cells (PMID 32406909)
- [[the compound affects polysome binding] which affects mRNA binding] which binds to FOS mRNA, in PC-3 Cells (PMID 32406909)
- [[[the compound affects polysome binding] which affects mRNA binding] which binds to FOS mRNA] which results in increased expression of FOS protein, in PC-3 Cells (PMID 32406909)
- [[the compound affects polysome binding] which affects mRNA binding] which binds to GET3 mRNA, in PC-3 Cells (PMID 32406909)
- [[the compound affects polysome binding] which affects mRNA binding] which binds to GPX4 mRNA, in PC-3 Cells (PMID 32406909)
- [[the compound affects polysome binding] which affects mRNA binding] which binds to HIF1A mRNA, in PC-3 Cells (PMID 32406909)
- [[[the compound affects polysome binding] which affects mRNA binding] which binds to HIF1A mRNA] which results in increased expression of HIF1A protein, in PC-3 Cells (PMID 32406909)
- [[the compound affects polysome binding] which affects mRNA binding] which binds to HMOX1 mRNA, in PC-3 Cells (PMID 32406909)
- [[the compound affects polysome binding] which affects mRNA binding] which binds to HSPA1A mRNA, in PC-3 Cells (PMID 32406909)
- [[[the compound affects polysome binding] which affects mRNA binding] which binds to HSPA1A mRNA] which results in increased expression of HSPA1A protein, in PC-3 Cells (PMID 32406909)
- [[the compound affects polysome binding] which affects mRNA binding] which binds to HSPA1B mRNA, in PC-3 Cells (PMID 32406909)
- [[the compound affects polysome binding] which affects mRNA binding] which binds to HSPA2 mRNA, in PC-3 Cells (PMID 32406909)
- [[the compound affects polysome binding] which affects mRNA binding] which binds to HSPA5 mRNA, in PC-3 Cells (PMID 32406909)
- [[the compound affects polysome binding] which affects mRNA binding] which binds to HSPA6 mRNA, in PC-3 Cells (PMID 32406909)
- [[the compound affects polysome binding] which affects mRNA binding] which binds to HSPH1 mRNA, in PC-3 Cells (PMID 32406909)
- [[the compound affects polysome binding] which affects mRNA binding] which binds to JUN mRNA, in PC-3 Cells (PMID 32406909)
- [[[the compound affects polysome binding] which affects mRNA binding] which binds to JUN mRNA] which results in increased expression of JUN protein, in PC-3 Cells (PMID 32406909)
- [[the compound affects polysome binding] which affects mRNA binding] which binds to MT1X mRNA, in PC-3 Cells (PMID 32406909)
- [[the compound affects polysome binding] which affects mRNA binding] which binds to MTHFD1 mRNA, in PC-3 Cells (PMID 32406909)
- [[the compound affects polysome binding] which affects mRNA binding] which binds to OPLAH mRNA, in PC-3 Cells (PMID 32406909)
- [[the compound affects polysome binding] which affects mRNA binding] which binds to PC mRNA, in PC-3 Cells (PMID 32406909)
- [[the compound affects polysome binding] which affects mRNA binding] which binds to PDIA3 mRNA, in PC-3 Cells (PMID 32406909)
- [[the compound affects polysome binding] which affects mRNA binding] which binds to RAB11B mRNA, in PC-3 Cells (PMID 32406909)
- [[the compound affects polysome binding] which affects mRNA binding] which binds to RANBP1 mRNA, in PC-3 Cells (PMID 32406909)
- [[the compound affects polysome binding] which affects mRNA binding] which binds to RRBP1 mRNA, in PC-3 Cells (PMID 32406909)
- [[the compound affects polysome binding] which affects mRNA binding] which binds to SEC31A mRNA, in PC-3 Cells (PMID 32406909)
- [[the compound affects polysome binding] which affects mRNA binding] which binds to SELENBP1 mRNA, in PC-3 Cells (PMID 32406909)
- [[the compound affects polysome binding] which affects mRNA binding] which binds to SERPINH1 mRNA, in PC-3 Cells (PMID 32406909)
- [[the compound affects polysome binding] which affects mRNA binding] which binds to SUOX mRNA, in PC-3 Cells (PMID 32406909)
- [[the compound affects polysome binding] which affects mRNA binding] which binds to TPM1 mRNA, in PC-3 Cells (PMID 32406909)
- Arginine inhibits the reaction [H3B-120 inhibits the reaction [the compound results in increased myofibroblast contraction]], in Fetus, Lung, Cell Line (PMID 38703806)
- the compound promotes the reaction [[Ammonium Chloride results in increased abundance of Ammonia] which results in increased myofibroblast contraction], in Fetus, Lung, Cell Line (PMID 38703806)
- the compound results in increased myofibroblast contraction, in Fetus, Lung, Cell Line (PMID 38703806)
- CPS1 protein affects the reaction [the compound results in increased myofibroblast contraction], in Fetus, Lung, Cell Line (PMID 38703806)
- H3B-120 inhibits the reaction [the compound results in increased myofibroblast contraction], in Fetus, Lung, Cell Line (PMID 38703806)
- [sodium the compound results in increased abundance of the compound] inhibits the reaction [IL2 protein results in increased natural killer cell activation], in Killer Cells, Natural, Cell Line (PMID 33301752)
- [sodium the compound results in increased abundance of the compound] inhibits the reaction [[IL2 protein results in increased natural killer cell activation] which results in decreased expression of KIR2DL2 mRNA], in Killer Cells, Natural, Cell Line (PMID 33301752)
- [sodium the compound results in increased abundance of the compound] inhibits the reaction [[IL2 protein results in increased natural killer cell activation] which results in decreased expression of KIR2DL3 mRNA], in Killer Cells, Natural, Cell Line (PMID 33301752)
- [sodium the compound results in increased abundance of the compound] inhibits the reaction [[IL2 protein results in increased natural killer cell activation] which results in decreased expression of KIR2DL3 protein], in Killer Cells, Natural, Cell Line (PMID 33301752)
- [sodium the compound results in increased abundance of the compound] inhibits the reaction [[IL2 protein results in increased natural killer cell activation] which results in increased expression of GZMB mRNA], in Killer Cells, Natural, Cell Line (PMID 33301752)
- [sodium the compound results in increased abundance of the compound] inhibits the reaction [[IL2 protein results in increased natural killer cell activation] which results in increased secretion of LTA protein], in Killer Cells, Natural, Cell Line (PMID 33301752)
- the compound results in increased negative regulation of ATP-dependent activity, in Lung, Cell Line, Transformed (PMID 26677073)
- [AQP9 protein results in increased susceptibility to the compound] which results in increased negative regulation of cell population proliferation, in HEK293 Cells (PMID 29566083)
- the compound results in increased negative regulation of cell population proliferation, in HaCaT Cells (PMID 29572906)
- epigallocatechin gallate inhibits the reaction [the compound results in increased negative regulation of cell population proliferation], in HaCaT Cells (PMID 29572906)
- [SLC6A3 protein results in increased susceptibility to the compound] which results in increased negative regulation of cell population proliferation, in HEK293 Cells (PMID 29566083)
- the compound results in increased negative regulation of mitotic cell cycle, in Cell Line, Tumor (PMID 23744399)
- Taurine inhibits the reaction [the compound results in increased negative regulation of mitotic cell cycle], in Cell Line, Tumor (PMID 23744399)
- the compound results in increased negative regulation of nuclear-transcribed mRNA poly(A) tail shortening, in HeLa Cells (PMID 25446091)
- [the compound results in increased negative regulation of nuclear-transcribed mRNA poly(A) tail shortening] which results in increased nucleotidylation of HBB mRNA, in HeLa Cells (PMID 25446091)
- [the compound results in increased negative regulation of nuclear-transcribed mRNA poly(A) tail shortening] which results in increased nucleotidylation of MYC mRNA, in HeLa Cells (PMID 25446091)
- [the compound co-treated with epigallocatechin gallate] results in increased negative regulation of transferase activity, in HaCaT Cells (PMID 29572906)
- Acetylcysteine inhibits the reaction [[sodium the compound results in increased abundance of the compound] which results in decreased neuron differentiation], in Neural Stem Cells (PMID 31272005)
- Buthionine Sulfoximine promotes the reaction [[sodium the compound results in increased abundance of the compound] which results in decreased neuron differentiation], in Neural Stem Cells (PMID 31272005)
- [sodium the compound results in increased abundance of the compound] which results in decreased neuron differentiation, in Neural Stem Cells (PMID 31272005)
- the compound results in increased N-terminal protein amino acid methylation, in Bronchi, Epithelial Cells, Cell Line, Transformed (PMID 23978223)
- [the compound results in increased N-terminal protein amino acid methylation] which results in increased methylation of CENPB protein, in Bronchi, Epithelial Cells, Cell Line, Transformed (PMID 23978223)
- Acetylcysteine inhibits the reaction [[sodium the compound results in increased abundance of the compound] which results in decreased oligodendrocyte differentiation], in Neural Stem Cells (PMID 31272005)
- Buthionine Sulfoximine promotes the reaction [[sodium the compound results in increased abundance of the compound] which results in decreased oligodendrocyte differentiation], in Neural Stem Cells (PMID 31272005)
- [sodium the compound results in increased abundance of the compound] which results in decreased oligodendrocyte differentiation, in Neural Stem Cells (PMID 31272005)
- [sodium the compound results in increased abundance of the compound] which results in increased paracrine signaling, in Hepatocytes, Cell Line (PMID 31513886)
- [[sodium the compound results in increased abundance of the compound] which results in increased paracrine signaling] which results in increased expression of ACTA2 protein, in Hepatocytes, Cell Line (PMID 31513886)
- [[sodium the compound results in increased abundance of the compound] which results in increased paracrine signaling] which results in increased expression of COL1A2 protein, in Hepatocytes, Cell Line (PMID 31513886)
- [[sodium the compound results in increased abundance of the compound] which results in increased paracrine signaling] which results in increased expression of PCNA protein, in Hepatocytes, Cell Line (PMID 31513886)
- [[sodium the compound results in increased abundance of the compound] which results in increased paracrine signaling] which results in increased transport of MALAT1 mRNA, in Hepatocytes, Cell Line (PMID 31513886)
- the compound results in decreased phagocytosis, in Blood, Dendritic Cells, Cells, Cultured (PMID 28499612)
- the compound affects polysome binding, in PC-3 Cells (PMID 32406909)
- the compound results in increased positive regulation of apoptotic process, in HeLa Cells (PMID 15316071)
- benzyloxycarbonyl-valyl-alanyl-aspartic acid analog inhibits the reaction [the compound results in increased positive regulation of apoptotic process], in HeLa Cells (PMID 15316071)
- the compound results in increased positive regulation of cell death, in HEK293 Cells (PMID 16479312)
- the compound results in increased positive regulation of cell death, in Hep G2 Cells (PMID 30177839)
- the compound results in increased positive regulation of cell death, in Prostate, Cell Line, Stem Cells (PMID 25567531)
- IKBKB protein inhibits the reaction [the compound results in increased positive regulation of cell death], in Hep G2 Cells (PMID 30177839)
- Rifampin inhibits the reaction [the compound results in increased positive regulation of cell death], in HEK293 Cells (PMID 16479312)
- SLCO1B1 protein promotes the reaction [the compound results in increased positive regulation of cell death], in HEK293 Cells (PMID 16479312)
- Taurocholic Acid inhibits the reaction [the compound results in increased positive regulation of cell death], in HEK293 Cells (PMID 16479312)
- the compound results in increased positive regulation of cell migration, in Bronchi, Epithelial Cells, Cell Line (PMID 28688901)
- the compound results in increased positive regulation of cell migration, in Ureter, Epithelial Cells (PMID 31773452)
- EGFR affects the reaction [the compound results in increased positive regulation of cell migration], in Ureter, Epithelial Cells (PMID 31773452)
- ERBB2 affects the reaction [the compound results in increased positive regulation of cell migration], in Ureter, Epithelial Cells (PMID 31773452)
- MIR155 promotes the reaction [the compound results in increased positive regulation of cell migration], in Bronchi, Epithelial Cells, Cell Line (PMID 28688901)
- the compound results in increased positive regulation of cell population proliferation, in Bronchi, Epithelial Cells, Cell Line (PMID 28688901)
- the compound results in increased positive regulation of cell population proliferation, in Ureter, Epithelial Cells (PMID 31773452)
- EGFR affects the reaction [the compound results in increased positive regulation of cell population proliferation], in Ureter, Epithelial Cells (PMID 31773452)
- ERBB2 affects the reaction [the compound results in increased positive regulation of cell population proliferation], in Ureter, Epithelial Cells (PMID 31773452)
- MIR155 promotes the reaction [the compound results in increased positive regulation of cell population proliferation], in Bronchi, Epithelial Cells, Cell Line (PMID 28688901)
- the compound results in increased positive regulation of centrosome duplication, in Cell Line, Tumor (PMID 28739695)
- BRCA2 promotes the reaction [the compound results in increased positive regulation of centrosome duplication], in Cell Line, Tumor (PMID 28739695)
- the compound results in increased positive regulation of cytolysis, in HaCaT Cells (PMID 29572906)
- epigallocatechin gallate inhibits the reaction [the compound results in increased positive regulation of cytolysis], in HaCaT Cells (PMID 29572906)
- the compound promotes the reaction [TP53 protein results in increased positive regulation of DNA-binding transcription factor activity], in Hep G2 Cells (PMID 30177839)

Compound: arsenite (MeSH C015001)
